Pathway figure: Systems for the uptake of compatible solutes by B
Paper: Genetic Control of Osmoadaptive Glycine Betaine Synthesis in Bacillus subtilis through the Choline-Sensing and Glycine Betaine-Responsive GbsR Repressor. Gabriele Nau-Wagner, et al. J Bacteriol. 2012 May;194(10):2703-2714. PMC3347207, F1
Automatic matches of the figure's words to Homo sapiens gene names (unchecked): WDTC1

Caption: Systems for the uptake of compatible solutes by B. subtilis and the osmoadaptive choline-to-glycine betaine biosynthetic pathway. The substrate profiles of the OpuB and OpuC ABC transporters shown were compiled from the literature (, ), except those for proline betaine and DMSP, whose import systems are assigned based on unpublished data from our laboratory (T. Hoffmann, A. Bashir, C. Chen, and E. Bremer, unpublished data). The dots and arrows shown within the context of the opuB and gbsAB operons and the gbsR gene represent the experimentally mapped promoters (, ). The lollipops indicate predicted factor-independent transcriptional terminators.
